Organism: Azorhizobium caulinodans ORS 571
Source: RegPrecise 3
Regulator type: Transcription factor
Regulation mode: repressor (activator)
Size: 18 genes in 5 operons
Method: comparative genomics reconstruction; positions are relative to the first gene's start codon

Regulated operons:
- ccoN-ccoO-ccoQ-ccoP-ccoG-ccoH-ccoI-ccoS-PF00083. Site: CCTTTGACTTGTATCAAGGT at -93 (score 5). Genes: ccoN (AZC_4523): Cytochrome c oxidase subunit CcoN (EC 1.9.3.1); ccoO (AZC_4524): Cytochrome c oxidase subunit CcoO (EC 1.9.3.1); ccoQ (AZC_4525): Cytochrome c oxidase subunit CcoQ (EC 1.9.3.1); ccoP (AZC_4526): Cytochrome c oxidase subunit CcoP (EC 1.9.3.1); ccoG (AZC_4527): Type cbb3 cytochrome oxidase biogenesis protein CcoG, involved in Cu oxidation; ccoH (AZC_4528): Type cbb3 cytochrome oxidase biogenesis protein CcoH; ccoI (AZC_4529): Type cbb3 cytochrome oxidase biogenesis protein CcoI; Copper-translocating P-type ATPase (EC 3.6.3.4); ccoS (AZC_4530): Type cbb3 cytochrome oxidase biogenesis protein CcoS, involved in heme b insertion; PF00083 (AZC_4531): Predicted transporter, MFS family.
- ompW. Site: GATTTGATCTAGGTCAAACT at -61 (score 5.5). Genes: ompW (AZC_3742): Outer membrane protein W precursor.
- adhA. Sites: GCGTTGATCCGCATCAAGCA at -175 (score 5.3); AGCTTGATGCGGATCAAGGT at -67 (score 5.5). Genes: adhA (AZC_0320): Alcohol dehydrogenase (EC 1.1.1.1), zinc containing.
- cydR-cydD-cydC-cydA-cydB-cydX. Site: AGGTTGCTCCAGATCAAACC at -55 (score 5.1). Genes: cydR (AZC_0581): Predicted transcriptional regulator, ArsR family; cydD (AZC_0582): ATP-binding/permease protein CydD; cydC (AZC_0583): ATP-binding/permease protein CydC; cydA (AZC_0584): Cytochrome d ubiquinol oxidase subunit I (EC 1.10.3.-); cydB (AZC_0585): Cytochrome d ubiquinol oxidase subunit II (EC 1.10.3.-); cydX (AZC_0586): Cytochrome d ubiquinol oxidase subunit CydX (EC 1.10.3.-).
- hemA. Site: CACTTGATCGAGCGCAAGGG at -84 (score 4.7). Genes: hemA (AZC_0334): 5-aminolevulinate synthase (EC 2.3.1.37).

Regulon: FnrN/FixK/AadR regulon
Biological process: Oxidative stress response; Nitrogen fixation
Effector: Oxygen
Regulator family: CRP
Regulator locus tag: AZC_4653
Regulog: FnrN/FixK/AadR - Rhizobiales
